Glucosinolate biosynthesis in Corynebacterium striatum
Subsystem of iCstr1197FB23 (BioModels MODEL2304270003), a genome-scale metabolic model of Corynebacterium striatum. It holds 3 reactions and 1 gene.

reaction | equation | compartment | EC | gene rule | PMID
ILETA: Isoleucine transaminase | 2-Oxoglutarate + L-Isoleucine <-> (S)-3-Methyl-2-oxopentanoate + L-Glutamate | default | 2.6.1.42 | I6J27_07170 | -
LEUTA: Leucine transaminase | 2-Oxoglutarate + L-Leucine <-> 4-Methyl-2-oxopentanoate + L-Glutamate | default | 2.6.1.42, 2.6.1.6, 2.6.1.67 | I6J27_07170 | -
VALTA: Valine transaminase | 2-Oxoglutarate + L-Valine <-> 3-Methyl-2-oxobutanoate + L-Glutamate | default | 2.6.1.42, 2.6.1.6 | I6J27_07170 | -